# 3-Methylbenzaldehyde
KEGG compound C07209
Also called: m-Tolualdehyde

[Properties]
  Formula: C8H8O
  Exact mass: 120.0575
  Mol weight: 120.15

[Reactions]
  3-Methylbenzyl alcohol + NAD+ <=> 3-Methylbenzaldehyde + NADH + H+ (R05347, EC 1.1.1.90)
  3-Methylbenzaldehyde + NADP+ + H2O <=> m-Methylbenzoate + NADPH + H+ (R05664, EC 1.2.1.28, 1.2.1.7)

[Pathways]
  Xylene degradation (map00622)
  Metabolic pathways (map01100)
  Microbial metabolism in diverse environments (map01120)
  Degradation of aromatic compounds (map01220)

[Modules]
  Xylene degradation, xylene => methylbenzoate (M00537)

[Cross-references]
  CAS: 620-23-5
  PubChem: 9418
  NIKKAJI: J45.959C
